Pathway: glycolysis
Organism: Acinetobacter baumannii (strain ATCC 17978 / DSM 105126 / CIP 53.77 / LMG 1025 / NCDC KC755 / 5377)

Class: Carbohydrate degradation

Sub-pathway: D-glyceraldehyde 3-phosphate and glycerone phosphate from D-glucose
Step 2 of 4: Glucose-6-phosphate isomerase, gene pgi (A1S_0064), UniProt A3M0W5, EC 5.3.1.9
  alpha-D-glucose 6-phosphate = beta-D-fructose 6-phosphate [RHEA:11816]
  Location: Cytoplasm
  Evidence for the pathway: by sequence model

Sub-pathway: D-glyceraldehyde 3-phosphate from glycerone phosphate
Step 1 of 1: Triosephosphate isomerase, gene tpiA (A1S_0330), UniProt A3M1K0, EC 5.3.1.1
  D-glyceraldehyde 3-phosphate = dihydroxyacetone phosphate [RHEA:18585]
  Location: Cytoplasm
  Function: Involved in the gluconeogenesis. Catalyzes stereospecifically the conversion of dihydroxyacetone phosphate (DHAP) to D-glyceraldehyde-3-phosphate (G3P).
  Evidence for the pathway: by sequence model

Sub-pathway: pyruvate from D-glyceraldehyde 3-phosphate
Step 2 of 5: Phosphoglycerate kinase, gene pgk (A1S_1543), UniProt A3M4X6, EC 2.7.2.3
  (2R)-3-phosphoglycerate + ATP = (2R)-3-phospho-glyceroyl phosphate + ADP [RHEA:14801]
  Location: Cytoplasm
  Evidence for the pathway: by sequence model
Step 4 of 5: Enolase, gene eno (A1S_1898), UniProt A3M5Y1, EC 4.2.1.11
  (2R)-2-phosphoglycerate = phosphoenolpyruvate + H2O [RHEA:10164]
  Cofactors: Mg(2+)
  Location: Cytoplasm. Secreted. Cell surface
  Function: Catalyzes the reversible conversion of 2-phosphoglycerate (2-PG) into phosphoenolpyruvate (PEP). It is essential for the degradation of carbohydrates via glycolysis.
  Evidence for the pathway: by sequence model
